Events in order:
1. Molecular initiating event: Agonism, Retinoic acid receptor [molecular level]
2. Key event: Altered expression of cell cycle genes [molecular level]
3. Key event: Decreased proliferation of cortical neural progenitor cells [cellular level]
4. Key event: Reduced cortical thickness [tissue level]
5. Adverse outcome: Increase risk, microcephaly [individual level]

Causal links:
- Agonism, Retinoic acid receptor -> Altered expression of cell cycle genes (adjacent, evidence high)
- Altered expression of cell cycle genes -> Decreased proliferation of cortical neural progenitor cells (adjacent, evidence high)
- Decreased proliferation of cortical neural progenitor cells -> Reduced cortical thickness (adjacent, evidence high)
- Reduced cortical thickness -> Increase risk, microcephaly (adjacent, evidence high)
- Agonism, Retinoic acid receptor -> Decreased proliferation of cortical neural progenitor cells (non-adjacent, evidence moderate)
- Agonism, Retinoic acid receptor -> Increase risk, microcephaly (non-adjacent, evidence low)

Name: Retinoic acid receptor agonism during neurodevelopment leading to microcephaly
Adverse outcome pathway 523, AOP-Wiki. Short name: RAR agonism during neurodevelopment leading to microcephaly